OptFlux repository model iRsp1095: Fatty acid biosynthesis
Organism: an organism that the file does not name
53 reactions.

1. Acyl-CoA dehydrogenase
   FAD + Glutaryl-CoA + H <=> Crotonoyl-CoA + FADH2 + CO2  (cytosol)

2. Acyl-CoA dehydrogenase
   FAD + 5-Methylhex-4-enoyl-CoA <=> FADH2 + (2E)-5-Methylhexa-2,4-dienoyl-CoA  (cytosol)

3. 3-oxoacyl-[acyl-carrier-protein] reductase
   (3R)-3-Hydroxydecanoyl-[acyl-carrierprotein] + NADP <=> H + 3-Oxodecanoyl-[acp] + NADPH  (cytosol)

4. 3-oxoacyl-[acyl-carrier-protein] synthase I
   Octanoyl-[acp] + Malonyl-[acyl-carrierprotein] <=> Acyl-carrierprotein + 3-Oxodecanoyl-[acp] + CO2  (cytosol)

5. [Acyl-carrier-protein] S-malonyltransferase
   Acyl-carrierprotein + Malonyl-CoA <=> Malonyl-[acyl-carrierprotein] + CoA  (cytosol)

6. 3-oxoacyl-[acyl-carrier-protein] synthase I
   Hexanoyl-[acp] + Malonyl-[acyl-carrierprotein] <=> Acyl-carrierprotein + 3-Oxooctanoyl-[acp] + CO2  (cytosol)

7. 3-oxoacyl-[acyl-carrier-protein] synthase I
   Butyryl-[acp] + Malonyl-[acyl-carrierprotein] <=> Acyl-carrierprotein + 3-Oxohexanoyl-[acp] + CO2  (cytosol)

8. 3-oxoacyl-[acyl-carrier-protein] synthase I
   Hexadecanoyl-[acp] + Malonyl-[acyl-carrierprotein] <=> Acyl-carrierprotein + 3-Oxostearoyl-[acp] + CO2  (cytosol)

9. 3-oxoacyl-[acyl-carrier-protein] synthase I
   Decanoyl-[acp] + Malonyl-[acyl-carrierprotein] <=> Acyl-carrierprotein + 3-Oxododecanoyl-[acp] + CO2  (cytosol)

10. 3-oxoacyl-[acyl-carrier-protein] synthase I
   Tetradecanoyl-[acp] + Malonyl-[acyl-carrierprotein] <=> Acyl-carrierprotein + 3-Oxohexadecanoyl-[acp] + CO2  (cytosol)

11. 3-oxoacyl-[acyl-carrier-protein] synthase I
   Dodecanoyl-[acyl-carrierprotein] + Malonyl-[acyl-carrierprotein] <=> Acyl-carrierprotein + 3-Oxotetradecanoyl-[acp] + CO2  (cytosol)

12. RXN0289
   Hexadecanoyl-[acp] + H2O <=> Acyl-carrierprotein + 2 H + Hexadecanoicacid  (cytosol)

13. RXN1344
   H2O + Octadecanoyl-[acyl-carrierprotein] <=> Acyl-carrierprotein + Octadecanoicacid + 2 H  (cytosol)

14. RXN1348
   (11E)-Octadecenoly-[acyl-carrierprotein] + H2O <=> (11E)-Octadecenoicacid + Acyl-carrierprotein + 2 H  (cytosol)

15. RXN1347
   Hexadecenoyl-[acyl-carrierprotein] + H2O <=> Acyl-carrierprotein + (9Z)-Hexadecenoicacid + H  (cytosol)

16. 3-oxoacyl-[acyl-carrier-protein] synthase III
   Acetyl-[acyl-carrierprotein] + Malonyl-[acyl-carrierprotein] <=> Acyl-carrierprotein + CO2 + Acetoacetyl-[acp]  (cytosol)

17. 3-oxoacyl-[acyl-carrier-protein] synthase III
   Acyl-carrierprotein + H + Acetyl-CoA <=> Acetyl-[acyl-carrierprotein] + CoA  (cytosol)

18. 3-oxoacyl-[acyl-carrier-protein] reductase
   (3R)-3-Hydroxybutanoyl-[acyl-carrierprotein] + NADP <=> H + NADPH + Acetoacetyl-[acp]  (cytosol)

19. 3-oxoacyl-[acyl-carrier-protein] reductase
   (3R)-3-Hydroxytetradecanoyl-[acyl-carrierprotein] + NADP <=> H + 3-Oxotetradecanoyl-[acp] + NADPH  (cytosol)

20. 3-oxoacyl-[acyl-carrier-protein] reductase
   (3R)-3-Hydroxypalmitoyl-[acyl-carrierprotein] + NADP <=> 3-Oxohexadecanoyl-[acp] + H + NADPH  (cytosol)

21. 3-oxoacyl-[acyl-carrier-protein] reductase
   (R)-3-Hydroxydodecanoyl-[acp] + NADP <=> 3-Oxododecanoyl-[acp] + H + NADPH  (cytosol)

22. 3-oxoacyl-[acyl-carrier-protein] reductase
   3-Oxostearoyl-[acp] + H + NADPH <=> 3-Hydroxyoctadecanoyl-[acp] + NADP  (cytosol)

23. enoyl-ACP dehydratase
   (2E)-Octadecenoyl-[acp] + H2O <=> 3-Hydroxyoctadecanoyl-[acp]  (cytosol)

24. 3-oxoacyl-[acyl-carrier-protein] reductase
   (R)-3-Hydroxyhexanoyl-[acp] + NADP <=> H + 3-Oxohexanoyl-[acp] + NADPH  (cytosol)

25. 3-oxoacyl-[acyl-carrier-protein] reductase
   (3R)-3-Hydroxyoctanoyl-[acyl-carrierprotein] + NADP <=> H + 3-Oxooctanoyl-[acp] + NADPH  (cytosol)

26. acetyl-CoA carboxylase carboxyltransferase subunit alpha
   H + Carboxybiotin-carboxyl-carrierprotein + Acetyl-CoA <=> Malonyl-CoA + Holo-[carboxylase]  (cytosol)

27. enoyl-ACP dehydratase
   H2O + But-2-enoyl-[acyl-carrierprotein] <=> (3R)-3-Hydroxybutanoyl-[acyl-carrierprotein]  (cytosol)

28. 3-hydroxydecanoyl-(acyl carrier protein) dehydratase
   (3R)-3-Hydroxydecanoyl-[acyl-carrierprotein] <=> trans-Dec-2-enoyl-[acp] + H2O  (cytosol)

29. enoyl-[acyl-carrier-protein] reductase [NADH]
   trans-Dec-2-enoyl-[acp] + H + NADH => NAD + Decanoyl-[acp]  (cytosol)

30. enoyl-ACP dehydratase
   trans-Dodec-2-enoyl-[acp] + H2O <=> (R)-3-Hydroxydodecanoyl-[acp]  (cytosol)

31. enoyl-ACP dehydratase
   trans-Oct-2-enoyl-[acp] + H2O <=> (3R)-3-Hydroxyoctanoyl-[acyl-carrierprotein]  (cytosol)

32. enoyl-ACP dehydratase
   H2O + trans-Hex-2-enoyl-[acp] <=> (R)-3-Hydroxyhexanoyl-[acp]  (cytosol)

33. enoyl-ACP dehydratase
   trans-Hexadec-2-enoyl-[acp] + H2O <=> (3R)-3-Hydroxypalmitoyl-[acyl-carrierprotein]  (cytosol)

34. enoyl-ACP dehydratase
   trans-Tetradec-2-enoyl-[acp] + H2O <=> (3R)-3-Hydroxytetradecanoyl-[acyl-carrierprotein]  (cytosol)

35. enoyl-[acyl-carrier-protein] reductase [NADH]
   H + But-2-enoyl-[acyl-carrierprotein] + NADH => Butyryl-[acp] + NAD  (cytosol)

36. enoyl-[acyl-carrier-protein] reductase [NADH]
   H + trans-Dodec-2-enoyl-[acp] + NADH => NAD + Dodecanoyl-[acyl-carrierprotein]  (cytosol)

37. enoyl-[acyl-carrier-protein] reductase [NADH]
   trans-Tetradec-2-enoyl-[acp] + H + NADH => Tetradecanoyl-[acp] + NAD  (cytosol)

38. enoyl-[acyl-carrier-protein] reductase [NADH]
   trans-Hexadec-2-enoyl-[acp] + H + NADH => Hexadecanoyl-[acp] + NAD  (cytosol)

39. RXN1345
   Hexadecanoyl-[acp] + 2 H + Reducedferredoxin + Oxygen <=> Hexadecenoyl-[acyl-carrierprotein] + 2 H2O + Oxidizedferredoxin  (cytosol)

40. RXN1346
   2 H + Octadecanoyl-[acyl-carrierprotein] + Reducedferredoxin + Oxygen <=> (11E)-Octadecenoly-[acyl-carrierprotein] + 2 H2O + Oxidizedferredoxin  (cytosol)

41. enoyl-[acyl-carrier-protein] reductase [NADH]
   (2E)-Octadecenoyl-[acp] + H + NADH => Octadecanoyl-[acyl-carrierprotein] + NAD  (cytosol)

42. short-chain dehydrogenase/reductase SDR
   (R)-3-Hydroxybutanoyl-CoA + NADP <=> Acetoacetyl-CoA + H + NADPH  (cytosol)

43. enoyl-[acyl-carrier-protein] reductase [NADH]
   H + NADH + trans-Hex-2-enoyl-[acp] => Hexanoyl-[acp] + NAD  (cytosol)

44. enoyl-[acyl-carrier-protein] reductase [NADH]
   H + trans-Oct-2-enoyl-[acp] + NADH => Octanoyl-[acp] + NAD  (cytosol)

45. Acyl-CoA dehydrogenase
   FAD + Decanoyl-CoA <=> FADH2 + trans-Dec-2-enoyl-CoA  (cytosol)

46. Acyl-CoA dehydrogenase
   FAD + Octanoyl-CoA <=> trans-Oct-2-enoyl-CoA + FADH2  (cytosol)

47. Acyl-CoA dehydrogenase
   FAD + Tetradecanoyl-CoA <=> FADH2 + trans-Tetradec-2-enoyl-CoA  (cytosol)

48. Acyl-CoA dehydrogenase
   FAD + Lauroyl-CoA <=> FADH2 + 2-trans-Dodecenoyl-CoA  (cytosol)

49. Acyl-CoA dehydrogenase
   FAD + 2-Methylpropanoyl-CoA <=> FADH2 + 2-Methylprop-2-enoyl-CoA  (cytosol)

50. Acyl-CoA dehydrogenase
   FAD + (S)-2-Methylbutanoyl-CoA <=> 2-Methylbut-2-enoyl-CoA + FADH2  (cytosol)

51. Acyl-CoA dehydrogenase
   FAD + Propanoyl-CoA <=> Propenoyl-CoA + FADH2  (cytosol)

52. Acyl-CoA dehydrogenase
   FAD + Hexanoyl-CoA <=> trans-Hex-2-enoyl-CoA + FADH2  (cytosol)

53. Acyl-CoA dehydrogenase
   FAD + Palmitoyl-CoA <=> trans-Hexadec-2-enoyl-CoA + FADH2  (cytosol)